Transport systems of one family in the Transporter Classification Database (Holins).

Putative holin of 159 aas and 2 TMSs
  Example: Putative holin of Caulobacter phage CorMagneto [α-Proteobacterial phage]
  Protein: K4JPU0 - Putative holin protein - Caulobacter phage CcrMagneto - 2 TMS

Putative holin of 157 aas and 2 TMSs
  Example: Putative holin of Caulobacter phage CorColossus [α-Proteobacterial phage]
  Protein: K4JUJ0 - Putative holin protein - Caulobacter phage CcrColossus - 2 TMS

This is The Caulobacter Phage Holin (CauHol) Family (TC 1.E.47).